# Cyp26b1, cytochrome P450, family 26, subfamily b, polypeptide 1 (Mus musculus)

Lipid-related gene in the LIPID MAPS Proteome Database (LMP000287). Gene ID 232174. UniProt Q811W2.

Synonyms: CP26; P450RAI-2
Alternate names: cytochrome P450 26B1; retinoic acid B1; cytochrome P450RAI-2; retinoic acid hydroxylase; cytochrome P450, 26, retinoic acid B1; cytochrome P450 retinoic acid-inactivating 2
Map Location: 6 C3 6
EC Number: 1.14.-.-
Cofactor: Name=heme; Xref=ChEBI:CHEBI:30413; Evidence={ECO:0000250};
Disruption Phenotype: Germ cells enter meiosis precociously in embryonic testes, due to strong-up-regulation of Stra8. {ECO:0000269 PubMed:16574820}.
Function: Involved in the metabolism of retinoic acid (RA), rendering this classical morphogen inactive through oxidation. Involved in the specific inactivation of all-trans-retinoic acid (all-trans-RA), with a preference for the following substrates: all-trans-RA > 9-cis-RA > 13-cis-RA. Generates several hydroxylated forms of RA, including 4-OH-RA, 4-oxo-RA, and 18-OH- RA. Esential for postnatal survival. Plays a central role in germ cell development: acts by degrading RA in the developing testis, preventing STRA8 expression, thereby leading to delay of meiosis. Required for the maintenance of the undifferentiated state of male germ cells during embryonic development in Sertoli cells, inducing arrest in G0 phase of the cell cycle and preventing meiotic entry. Plays a role in skeletal development, both at the level of patterning and in the ossification of bone and the establishment of some synovial joints. {ECO:0000269 PubMed:16461896, ECO:0000269 PubMed:16574820, ECO:0000269 PubMed:19838304, ECO:0000269 PubMed:22019272}.
Similarity: Belongs to the cytochrome P450 family. {ECO:0000305}.
Subcellular Location: Endoplasmic reticulum membrane {ECO:0000250}; Peripheral membrane protein {ECO:0000250}. Microsome membrane {ECO:0000250}; Peripheral membrane protein {ECO:0000250}.
KEGG pathways: Retinol metabolism
GO function: heme binding (IEA); iron ion binding (IEA); retinoic acid 4-hydroxylase activity (IEA); retinoic acid binding (IEA)
GO process: bone morphogenesis (IEA); cell fate determination (IMP); cellular response to retinoic acid (IEP); cornification (IMP); embryonic limb morphogenesis (IMP); establishment of skin barrier (IMP); male meiosis (IMP); negative regulation of retinoic acid receptor signaling pathway (IMP); positive regulation of gene expression (IMP); positive regulation of tongue muscle cell differentiation (IMP); proximal/distal pattern formation (IMP); retinoic acid catabolic process (IC); retinoic acid metabolic process (IC); retinoic acid receptor signaling pathway (IMP); spermatogenesis (IMP); tongue morphogenesis (IMP)
GO component: endoplasmic reticulum (IEA); membrane (IEA)
Domains: Cytochrome P450; Cytochrome P450, E-class, group IV; Cytochrome P450, conserved site